Reaction: H(+) [side 1] + biotin [side 1] + ADP [side 1] + phosphate [side 1] = biotin [side 2] + ATP [side 1] + H2O [side 1]
Mass and charge balanced. Transport between compartments.

The same reaction in each source database:
- BiGG: ADP C10H12N5O10P2 [cytosol] + Biotin [cytosol] + H+ [cytosol] + Phosphate [cytosol] = ATP C10H12N5O13P3 [cytosol] + H2O H2O [cytosol] + Biotin [extracellular]
- ModelSEED: H2O [inside] + ATP [inside] + BIOT [outside] = ADP [inside] + Phosphate [inside] + H+ [inside] + BIOT [inside]
- VMH: Water [cytosol] + ATP [cytosol] + Biotin [extracellular] => h [cytosol] + ADP [cytosol] + hydrogenphosphate [cytosol] + Biotin [cytosol]
- VMH: Water [cytosol] + ATP [cytosol] + Biotin [periplasm] => h [cytosol] + ADP [cytosol] + hydrogenphosphate [cytosol] + Biotin [cytosol]

Names: Biotin ABC transporter

Source identifiers: BiGG BTNt, ModelSEED rxn05223, VMH BTNabc, VMH BTNabcpp
MetaNetX MNXR134811
